CYP27B1
Organism: Homo sapiens
Identifier: O15528
Protein name: 25-hydroxyvitamin D-1 alpha hydroxylase, mitochondrial

Regulation collected from pathway and interaction resources:
1. GFI1 (Zinc finger protein Gfi-1) represses transcription of CYP27B1 [ExTRI, SIGNOR, TRRUST, DoRothEA confidence D; PMID 15947108, 17207994]
2. E2F1 (Transcription factor E2F1) induces transcription of CYP27B1 [HTRI, HTRIdb, DoRothEA confidence D; PMID 12629508]
3. E2F4 (Transcription factor E2F4) induces transcription of CYP27B1 [ARACNe-GTEx, DoRothEA-A, HTRI, HTRIdb, PAZAR, DoRothEA confidence A; PMID 11799066]
4. HIF1A (Hypoxia-inducible factor 1-alpha) regulates transcription of CYP27B1 [HTRIdb; PMID 19828020]
5. MBD4 (Methyl-CpG-binding domain protein 4) induces transcription of CYP27B1 [SIGNOR; PMID 23195996]
6. NFKB1 (Nuclear factor NF-kappa-B p105 subunit) induces transcription of CYP27B1 [RegNetwork, TRED, TRRUST, DoRothEA confidence A; PMID 19928584]
7. RELA (Transcription factor p65) induces transcription of CYP27B1 [TRRUST, DoRothEA confidence D; PMID 19928584]
8. RXRA (Retinoic acid receptor RXR-alpha) represses transcription of CYP27B1 [ExTRI, NTNU.Curated; PMID 23307792]
9. THRA (Thyroid hormone receptor alpha) induces transcription of CYP27B1 [NTNU.Curated; PMID 23307792]
10. THRB (Thyroid hormone receptor beta) induces transcription of CYP27B1 [NTNU.Curated; PMID 23307792]
11. Small molecules without a cited paper, each acts on CYP27B1: 451668 [CancerDrugsDB]

Intercellular roles and location: intracellular, receptor